MNXR149545: reaction in the MetaNetX namespace

Reaction: dihydrostreptomycin 6-phosphate + NDP = O-(1->4)-alpha-L-dihydrostreptosyl-streptidine 6-phosphate + NDP-N-methyl-L-glucosamine
Not balanced or not checked.
Compounds:
- dihydrostreptomycin 6-phosphate (MNXM2517; chebi:57797), C21H43N7O15P, charge 1, SMILES C[NH2+][C@@H]1[C@H](O[C@H]2[C@H](O[C@H]3[C@H](O)[C@@H](OP(=O)([O-])[O-])[C@H](NC(N)=[NH2+])[C@@H](O)[C@@H]3NC(N)=[NH2+])O[C@@H](C)[C@]2(O)CO)O[C@@H](CO)[C@H](O)[C@H]1O
- NDP (MNXM735702; keggC:C00454), C5H11O10P2*, charge 0, SMILES [*][C@@H]1O[C@H](COP(=O)(O)OP(=O)(O)O)[C@@H](O)[C@H]1O
- O-(1->4)-alpha-L-dihydrostreptosyl-streptidine 6-phosphate (MNXM3324; chebi:58082), C14H29N6O11P, charge 0, SMILES C[C@@H]1O[C@@H](O[C@H]2[C@H](O)[C@@H](OP(=O)([O-])[O-])[C@H](NC(N)=[NH2+])[C@@H](O)[C@@H]2NC(N)=[NH2+])[C@H](O)[C@@]1(O)CO
- NDP-N-methyl-L-glucosamine (MNXM7590; chebi:7429), C12H24NO14P2*, charge 0, SMILES [*][C@@H]1O[C@H](COP(=O)(O)OP(=O)(O)O[C@H]2O[C@@H](CO)[C@H](O)[C@@H](O)[C@@H]2NC)[C@@H](O)[C@H]1O

The same reaction in each source database:
- KEGG R06365: O-(1->4)-alpha-L-Dihydrostreptosyl-streptidine 6-phosphate + NDP-N-methyl-L-glucosamine <=> Dihydrostreptomycin 6-phosphate + NDP
